Curated chemical-gene interactions, Comparative Toxicogenomics Database
Organism: Homo sapiens

The compound results in decreased activity of protein:
- CYP1A2 (PMID 15916432)
- CYP2A6 (PMID 10911933)
- CYP2B6 (PMID 23850985)
- CYP2C19 (PMID 15306208)
- CYP2E1 (PMID 15155557)
- CYP2J2 (PMID 12851038)

Interactions in context:
- the compound affects the reaction [[NADP co-treated with CYP1A2 protein co-treated with CYP2C8 protein co-treated with CYP2C9 protein co-treated with CYP2C19 protein co-treated with CYP2D6 protein co-treated with CYP3A4 protein co-treated with POR protein] results in increased metabolism of 1-(3-(4-phenoxyphenoxy)-2-oxopropyl)indole-5-carboxylic acid] (PMID 24120545)
- the compound inhibits the reaction [CYP2A13 protein results in increased metabolism of 4-(N-methyl-N-nitrosamino)-1-(3-pyridyl)-1-butanone] (PMID 18669584)
- the compound inhibits the reaction [CYP2A6 protein results in increased abundance of N-methylthiourea] (PMID 34788025)
- the compound inhibits the reaction [CYP2A6 protein results in increased chemical synthesis of 7-hydroxycoumarin] (PMID 21915887)
- the compound inhibits the reaction [CYP2A6 protein results in increased glutathionylation of Lamotrigine] (PMID 19961160)
- the compound inhibits the reaction [CYP2A6 protein results in increased metabolism of coumarin] (PMID 21915887)
- the compound inhibits the reaction [[CYP2A6 protein results in increased metabolism of Methimazole] which results in increased abundance of N-methylthiourea] (PMID 34788025)
- the compound inhibits the reaction [CYP2A6 protein results in increased metabolism of Nicotine] (PMID 11353760)
- [the compound results in decreased activity of CYP2A6 protein] which results in decreased hydroxylation of 3-cyanocoumarin (PMID 32496054)
- [[the compound results in decreased activity of CYP2A6 protein] which results in decreased hydroxylation of 3-cyanocoumarin] which results in decreased chemical synthesis of 3-cyano-7-hydroxycoumarin (PMID 32496054)
- [the compound results in decreased activity of CYP2A6 protein] which results in decreased metabolism of coumarin (PMID 26599973)
- the compound inhibits the reaction [[CYP2B6 protein results in increased metabolism of 7-ethoxy-4-trifluoromethylcoumarin] which results in increased chemical synthesis of 7-hydroxy-4-trifluoromethylcoumarin] (PMID 23850985)
- the compound inhibits the reaction [CYP2B6 protein results in increased metabolism of Bupropion] (PMID 28119166)
- the compound inhibits the reaction [[CYP2C19 protein results in increased metabolism of dibenzylfluorescein] which results in increased chemical synthesis of Fluorescein] (PMID 23850985)
- the compound inhibits the reaction [CYP2C19 protein results in increased metabolism of Mephenytoin] (PMID 12569440, 28119166)

Effects on cell and tissue processes:
- Phentolamine inhibits the reaction [[Plant Extracts co-treated with the compound] results in increased regulation of blood pressure], in Blood Vessels (PMID 7297422)
- [Plant Extracts co-treated with the compound] results in increased regulation of blood pressure, in Blood Vessels (PMID 7297422)
- the compound results in decreased xenobiotic metabolic process, in Sf9 Cells (PMID 33253783)
- [the compound results in decreased xenobiotic metabolic process] which results in decreased metabolism of Meloxicam, in Sf9 Cells (PMID 33253783)
- [[the compound results in decreased xenobiotic metabolic process] which results in decreased metabolism of Meloxicam] which results in decreased chemical synthesis of Pyruvaldehyde, in Sf9 Cells (PMID 33253783)

Compound: Tranylcypromine (MeSH D014191)
